# PTPN22 (protein tyrosine phosphatase non-receptor type 22)

Organism: Homo sapiens
Source: CollecTRI2
Regulator class: other regulator or complex
Content: signed links from curated resources and from text mining of abstracts (ExTRI2); counts in brackets are statements of an increase or a decrease

Activated targets (14):
- ISG15 (ISG15 ubiquitin like modifier): GOA; PMID 23871208
- IFIT1 (interferon induced protein with tetratricopeptide repeats 1): GOA; PMID 23871208
- ICAM1 (intercellular adhesion molecule 1): GOA; PMID 23991106
- NOD2 (nucleotide binding oligomerization domain containing 2): GOA; PMID 23991106
- CD40 (CD40 molecule): GOA
- CXCL10 (C-X-C motif chemokine ligand 10): GOA
- IFIT2 (interferon induced protein with tetratricopeptide repeats 2): GOA; PMID 23871208
- MX1 (MX dynamin like GTPase 1): GOA; PMID 23871208
- IFNB1 (interferon beta 1): GOA; PMID 23871208
- CD86 (CD86 molecule): GOA
- IRF7 (interferon regulatory factor 7): GOA
- TBX21 (T-box transcription factor 21): GOA; PMID 23991106
- CCL5 (C-C motif chemokine ligand 5): GOA
- IFNG (interferon gamma): GOA; PMID 23991106

Repressed targets (4):
- CXCL8 (C-X-C motif chemokine ligand 8): GOA; PMID 23991106
- IL1B (interleukin 1 beta): GOA
- IL6 (interleukin 6): GOA; PMID 23991106
- TNF (tumor necrosis factor): GOA; PMID 23991106
